dTDP-4-oxo-6-deoxy-D-glucose
KEGG compound C11907
Also called: dTDP-4-dehydro-6-deoxy-D-glucose; dTDP-4-dehydro-6-deoxy-alpha-D-glucose; dTDP-4-dehydro-6-deoxy-alpha-D-glucopyranose; dTDP-4-oxo-6-deoxy-alpha-D-glucose; dTDP-4-dehydro-6-deoxy-alpha-D-galactose; dTDP-4-dehydro-6-deoxy-D-galactose; dTDP-6-deoxy-D-xylo-hexos-4-ulose; dTDP-6-deoxy-D-xylo-4-hexulose; 4,6-Dideoxy-4-oxo-dTDP-D-glucose; dTDP-4-keto-6-deoxy-D-glucose; dTDP-4-keto-6-deoxyglucose

[Properties]
Formula: C16H24N2O15P2
Exact mass: 546.0652
Mol weight: 546.31

[Reactions]
dTDP-4-acetamido-4,6-dideoxy-D-glucose + 2-Oxoglutarate + CoA <=> dTDP-4-oxo-6-deoxy-D-glucose + L-Glutamate + Acetyl-CoA (R02772, EC 2.6.1.33)
dTDP-4-amino-4,6-dideoxy-D-glucose + 2-Oxoglutarate <=> dTDP-4-oxo-6-deoxy-D-glucose + L-Glutamate (R02773, EC 2.6.1.33)
dTDP-4-amino-4,6-dideoxy-D-galactose + 2-Oxoglutarate <=> dTDP-4-oxo-6-deoxy-D-glucose + L-Glutamate (R04438, EC 2.6.1.59)
dTDP-4-oxo-6-deoxy-D-glucose <=> dTDP-3,4-dioxo-2,6-dideoxy-D-glucose + H2O (R05518, EC 4.2.1.159)
dTDP-D-fucose + NADP+ <=> dTDP-4-oxo-6-deoxy-D-glucose + NADPH + H+ (R05687, EC 1.1.1.266)
dTDP-4-oxo-6-deoxy-D-glucose <=> dTDP-3-oxo-6-deoxy-D-glucose (R06424, EC 5.3.2.4)
dTDP-4-oxo-6-deoxy-D-glucose <=> dTDP-2,6-dideoxy-D-glycero-hex-2-enos-4-ulose + H2O (R06428, EC 4.2.1.159)
dTDP-4-oxo-6-deoxy-D-glucose <=> dTDP-4-oxo-6-deoxy-D-allose (R06437, EC 5.1.3.27)
dTDP-glucose <=> dTDP-4-oxo-6-deoxy-D-glucose + H2O (R06513, EC 4.2.1.46)
dTDP-4-oxo-6-deoxy-D-glucose <=> dTDP-4-dehydro-beta-L-rhamnose (R06514, EC 5.1.3.13)
dTDP-L-rhamnose + NADP+ <=> dTDP-4-oxo-6-deoxy-D-glucose + NADPH + H+ (R08935, EC 1.1.1.-)
dTDP-4-oxo-6-deoxy-D-glucose <=> dTDP-3-dehydro-6-deoxy-alpha-D-galactopyranose (R09904, EC 5.3.2.3)

[Pathways]
Streptomycin biosynthesis (map00521)
Polyketide sugar unit biosynthesis (map00523)
Acarbose and validamycin biosynthesis (map00525)
O-Antigen nucleotide sugar biosynthesis (map00541)
Biosynthesis of vancomycin group antibiotics (map01055)
Metabolic pathways (map01100)
Biosynthesis of secondary metabolites (map01110)
Biosynthesis of nucleotide sugars (map01250)

[Modules]
dTDP-L-Rha biosynthesis, Glc-1P => dTDP-L-Rha (M00793)
dTDP-6-deoxy-D-allose biosynthesis (M00794)
dTDP-beta-L-noviose biosynthesis (M00795)
dTDP-D-mycaminose biosynthesis (M00796)
dTDP-D-desosamine biosynthesis (M00797)
dTDP-L-mycarose biosynthesis (M00798)
dTDP-L-oleandrose biosynthesis (M00799)
dTDP-L-megosamine biosynthesis (M00800)
dTDP-L-olivose biosynthesis (M00801)
dTDP-D-forosamine biosynthesis (M00802)
dTDP-D-angolosamine biosynthesis (M00803)
dTDP-6-deoxy-L-Tal biosynthesis, Glc-1P => dTDP-6-deoxy-L-Tal (M01022)
dTDP-D-Fuc3NAc biosynthesis, Glc-1P => dTDP-D-Fuc3NAc (M01023)
dTDP-Qui3NAc biosynthesis, Glc-1P => dTDP-Qui3NAc (M01024)
dTDP-D-Fuc4NAc biosynthesis, Glc-1P => dTDP-D-Fuc4NAc (M01025)
dTDP-Qui4NAc biosynthesis, Glc-1P => dTDP-Qui4NAc (M01026)
dTDP-D-Fucf biosynthesis, Glc-1P => dTDP-D-Fucf (M01027)

[Cross-references]
PubChem: 14069
ChEBI: 16128
PDB-CCD: T46[PDBj]
NIKKAJI: J870.166K
